Pathway figure: Neurological Consequences of Sphingosine Phosphate Lyase Insufficiency
Paper: Neurological Consequences of Sphingosine Phosphate Lyase Insufficiency. Krishan B. Atreya, et al. Front Cell Neurosci. 2022;16:938693. PMC9519528, F1
Text mining of the figure suggests these Homo sapiens genes: KDSR, DES, CERK, LPP, CER1
Text mining of the figure suggests these Mus musculus genes: Spt, Kdsr, Dh, Des, Cerk, Lpp, Spl

Caption: Sphingolipid biosynthetic and degradative pathways. Sphingolipid biosynthesis is initiated by the multi-subunit enzyme serine palmitoyltransferase (SPT) which catalyzes the condensation of serine and palymitoyl CoA to form 3-keto-dihydrosphingosine (3-keto-DHS). The reduction of 3-keto-DHS by 3-ketodihydrosphingosine reductase (KDSR) results in formation of the long chain amino base, dihydrosphingosine (DHS), which is subsequently acylated at its free amino group by one of five ceramide synthases (CerS), forming dihydroceramide (DH-Cer). The reversibility of this and subsequent steps is indicated by a dotted line and arrow. Alternatively, DHS can be directly phosphorylated to DHS1P by sphingosine kinases (SK) in the degradative pathway, as indicated by the long dashed line and arrow. The delta 4-desaturase (DES) encoded by DEGS1 then introduces a double bond into the DHS backbone, forming ceramide, the central building block of all sphingolipids. From ceramide, there are three possible directions, namely biosynthesis of sphingomyelin and glycosyl sphingolipids, phosphorylation, or degradation. Ceramide can be modified by addition of a phosphocholine group at the C1 position by sphingomyelin synthase, yielding sphingomyelin (SM). It can be glycosylated with either a glucose or galactose moiety to form glucosylceramides or galactosylceramides, followed by subsequent addition of sugars to form the complex array of glycolipids, the glycosylated sphingolipids. Each of these steps is reversible, thus routing higher order sphingolipids into the degradative pathway. Ceramide can be phosphorylated to the bioactive lipid ceramide-1-phosphate (Cer-1-P) by ceramide kinase (CerK), a step that can be reversed by ceramide phosphate phosphatase (C1PP). Alternatively, ceramide can enter the common degradative pathway that breaks down sphingolipids derived from de novo biosynthesis and from the recycling of higher order sphingolipids. The degradative pathway begins with ceramide being deacylated by ceramidase (Cer’ase), generating sphingosine. Sphingosine may be reutilized by CerS to regenerate ceramide in the salvage pathway, or it may continue through the degradative pathway, being phosphorylated by SK, generating the bioactive sphingolipid S1P. S1P can activate its five cognate G protein-coupled receptors (S1P1-S1P5). Sphingosine can be regenerated from S1P by S1P-specific phosphatases (SGPP) and nonspecific lipid phosphate phosphatases (LPP). Ultimately, all cellular S1P and DHS1P is irreversibly cleaved by sphingosine phosphate lyase (SPL), yielding two nonsphingolipid products, the long chain aldehyde hexadecenal (or hexadecanal, if DHS1P is the substrate) and phosphoethanolamine (PE).
